HS6ST1: pathway-derived functional interactions
Reactome functional interaction network. Organism: Homo sapiens.

HS6ST1 acts on [catalysis] AGRN, GPC1, GPC2, GPC3, GPC4, GPC5, GPC6, HSPG2, SDC1, SDC2, SDC3, SDC4.